Fumarate is not secreted as a metabolic waste by P
Metabolic Fate of Fumarate, a Side Product of the Purine Salvage Pathway in the Intraerythrocytic Stages of Plasmodium falciparum. Vinay Bulusu, et al. J Biol Chem. 2011 Mar 18;286(11):9236-9245. PMC3059058, F2

Fumarate is not secreted as a metabolic waste by P. falciparum. A, the carbon skeleton of [U-14C]aspartate (in which all of the carbon atoms are enriched in 14C (shown as bold circles)) is converted to [U-14C]fumarate in the parasite by the concerted actions of adenylosuccinate synthetase and adenylosuccinate lyase. Arrows indicate the direction of the reaction. B, radio-TLC analysis of the spent medium of erythrocytes (2% hematocrit) and parasitized erythrocytes (2% hematocrit and 8% parasitemia) incubated with 1 μCi of [U-14C]aspartate for 24 h. [U-14C]Aspartate and a mixture of [U-14C]aspartate and [2,3-14C]fumarate were used as TLC markers. A solvent mixture of n-butanol, acetic acid, and water in the ratio of 4:1:1 was used as the mobile phase for silica-TLC. The TLC plate was dried and developed using a Fuji FLA-5000 phosphorimaging device.

Candidate Homo sapiens genes, from OCR of the figure and alias matching: MFAP1, BRAP
